Role of Notch Signalling in CD34+ Chronic Myeloid Leukaemia Cells: Cross-Talk between Notch and BCR-ABL
Potential Role of Notch Signalling in CD34+ Chronic Myeloid Leukaemia Cells: Cross-Talk between Notch and BCR-ABL. Abdullah Aljedai, et al. PLoS One. 2015;10(4):e0123016. PMC4388554, F11

(a) Proposed model for Notch and BCR-ABL cross-talk in CML. Both BCR-ABL and Notch activate the PI3K/AKT-mTOR pathway that may trigger the survival and proliferation signals to CML cells. Blocking BCR-ABL kinase activity may not be sufficient to induce apoptosis as this may switch to survival signals to the PI3K pathway activated by Notch in CML cells. In this model, IM may be upregulating Notch by modulating Wnt component GSK3β and/or Dishevelled. IM-induced activation of GSK3β or inhibition of Dishevelled stabilises ICN in the cytoplasm, which in turn activates the PI3K/AKT-mTOR signalling by upregulation of Hes1 which abolish the inhibitory effect of PTEN on PI3K pathway. (b) Cooperative model of activated Notch and BCR-ABL signalling in chronic phase CML. Both Notch and BCR-ABL are activated in chronic phase CML and may activate survival signalling pathways to inhibit apoptosis in CD34+ CML cells. In vitro inhibition of Notch by GSI-induced BCR-ABL activity to keep the same level of survival signals is required for CML cell. Treatment with IM leads to activation of Notch signalling to maintain the same level of survival signals needed by CML cells to inhibit apoptosis. The net effect is maintenance of balanced levels of survival signals that protect CD34+ CML cells from apoptosis in the chronic phase of CML (GSI: γ-secretase inhibitor, IM: imatinib mesylate).

Text mining of the figure suggests these Homo sapiens genes: HES1, GSK3B, PTEN, CTNNB1, BCR, MTOR
